YAF2: innate immunity interactions
Curated in InnateDB. Organism: Homo sapiens.

BMI1 physically associates with YAF2 (physical association). coimmunoprecipitation, epithelial cell, prostate gland, PMID 24457600
RNF2 (RING1B) physically associates with YAF2 (physical association). anti bait coimmunoprecipitation, epithelial cell, prostate gland, PMID 24457600